L-threonine biosynthesis in Clostridium botulinum (strain Hall / ATCC 3502 / NCTC 13319 / Type A)

Class: Amino-acid biosynthesis

Sub-pathway: L-threonine from L-aspartate
Step 4 of 5: Homoserine kinase, gene thrB (CBO1639), UniProt A5I2A9, EC 2.7.1.39
  L-homoserine + ATP = O-phospho-L-homoserine + ADP + H(+) [RHEA:13985]
  Location: Cytoplasm
  Evidence for the pathway: by sequence model
